# Interferon alpha-17 (gene IFNA17, UniProt P01571, HMDBP14014); also called IFN-alpha-17, Interferon alpha-88, Interferon alpha-I', Interferon alpha-T, LeIF I

Organism: Homo sapiens
Specific function: Produced by macrophages, IFN-alpha have antiviral activities. Interferon stimulates the production of two enzymes: a protein kinase and an oligoadenylate synthetase.
Domains: Interferon (PF00143)

## Associated metabolites
Oligoadenylate

## Pathways
Autoimmune thyroid disease (map05320); Coronavirus disease - COVID-19 (map05171); Cytokine-cytokine receptor interaction (map04060); Cytosolic DNA-sensing pathway (map04623); Epstein-Barr virus infection (map05169); Hepatitis B (map05161); Hepatitis C (map05160); Herpes simplex virus 1 infection (map05168); Human cytomegalovirus infection (map05163); Human immunodeficiency virus 1 infection (map05170); Human papillomavirus infection (map05165); Influenza A (map05164); JAK-STAT signaling pathway (map04630); Kaposi sarcoma-associated herpesvirus infection (map05167); Lipid and atherosclerosis (map05417); Measles (map05162); Natural killer cell mediated cytotoxicity (map04650); Necroptosis (map04217); NOD-like receptor signaling pathway (map04621); PI3K-Akt signaling pathway (map04151); RIG-I-like receptor signaling pathway (map04622); Toll-like receptor signaling pathway (map04620); Tuberculosis (map05152)

## Gene Ontology
Biological process: cytokine-mediated signaling pathway; T cell activation involved in immune response; positive regulation of peptidyl-serine phosphorylation of STAT protein; natural killer cell activation involved in immune response; adaptive immune response; B cell proliferation; type I interferon-mediated signaling pathway; defense response to virus; response to exogenous dsRNA; response to virus; humoral immune response; blood coagulation; B cell differentiation
Cellular component: extracellular region; extracellular space
Molecular function: cytokine activity; type I interferon receptor binding

## References
PMID 15489334, PMID 15164053, PMID 1634550, PMID 9425112, PMID 6165082, PMID 3891272, PMID 3767336, PMID 4008999, PMID 9712362